Organism: Homo sapiens
Assembly: Heteroheptadecamer

Components:
PPP2R1A (Serine/threonine-protein phosphatase 2A 65 kDa regulatory subunit A alpha isoform, UniProt P30153), 1 copy
PPP2CA (Serine/threonine-protein phosphatase 2A catalytic subunit alpha isoform, UniProt P67775), 1 copy
INTS11 (Integrator complex subunit 11, UniProt Q5TA45), 1 copy
INTS3 (Integrator complex subunit 3, UniProt Q68E01), 1 copy
INTS5 (Integrator complex subunit 5, UniProt Q6P9B9), 1 copy
INTS8 (Integrator complex subunit 8, UniProt Q75QN2), 1 copy
INTS1 (Integrator complex subunit 1, UniProt Q8N201), 1 copy
INTS12 (Integrator complex subunit 12, UniProt Q96CB8), 1 copy
INTS4 (Integrator complex subunit 4, UniProt Q96HW7), 1 copy
INTS15 (Integrator complex subunit 15, UniProt Q96N11), 1 copy
INTS14 (Integrator complex subunit 14, UniProt Q96SY0), 1 copy
INTS2 (Integrator complex subunit 2, UniProt Q9H0H0), 1 copy
INTS9 (Integrator complex subunit 9, UniProt Q9NV88), 1 copy
INTS7 (Integrator complex subunit 7, UniProt Q9NVH2), 1 copy
INTS13 (Integrator complex subunit 13, UniProt Q9NVM9), 1 copy
INTS10 (Integrator complex subunit 10, UniProt Q9NVR2), 1 copy
INTS6 (Integrator complex subunit 6, UniProt Q9UL03), 1 copy

EC: 3.1.3.16, 3.1.27
Rhea reactions: RHEA:20629, RHEA:47004
PDB structures: 6SN1, 5V8W, 7BFP, 7BFQ, 8RC4
EMDB maps: EMD-12165, EMD-12166, EMD-12164, EMD-12163
hu.MAP: huMAP3_00628.1, huMAP3_06382.1, huMAP3_14818.1, huMAP3_09363.1, huMAP3_05510.1, huMAP3_01623.1, huMAP3_08985.1
Evidence: biological system reconstruction evidence based on inference from background scientific knowledge used in manual assertion (ECO:0005547)
References: PMID 32647223, PMID 33548203, PMID 32697989, PMID 39592860, PMID 38570683, PMID 33243860

Complex: Integrator-PP2A complex
Complex Portal accession: CPX-26393
Also called: INTAC complex

Plays a role the regulation of gene expression by targeting RNA polymerase II (CPX-2387/CPX-7481) to cause the premature transcription termination of coding and non-coding RNAs, inducing promoter-proximal termination at promoters and attenuating nonproductive transcription at enhancers. The Integrator positions its cleavage module (INTS4, INTS9 and INTS11) at the RNA exit tunnel of RNA polymerase II ensuring that the exiting nascent RNA moves directly into the endonuclease active site for cleavage. INTS2, INTS5, INTS6 and INTS8 bind to and position PP2A to dephosphorylate the C-terminal domain of RNA polymerase II subunit POLR2A (P24928) at serine-2, -5, and -7 preventing the release of paused Pol II and limiting transcriptional activation.

Properties: The central scaffold of the core complex is formed by the backbone (INTS1-INTS2-INTS7) and shoulder (INTS5-INTS8) modules with the the phosphatase and endonuclease modules flanking opposite sides. The RNA endonuclease subunit INTS11 binds a catalytically inactive homolog INTS9 and a scaffold subunit INTS4 to form a cleavage module whilst INTS3-INTS6 act as asensor sensor of single-stranded DNA. The INTS13-INTS14 dimer projects towards the upstream DNA and it is positioned by INTS10, the INTS14 vWA domain and the INTS13 cleavage module binding motif.

Gene Ontology: regulation of transcription elongation from RNA polymerase II promoter (GO:0034243); transcription elongation regulator activity (GO:0003711); snRNA binding (GO:0017069); endonuclease activity (GO:0004519); nucleus (GO:0005634); snRNA processing (GO:0016180); INTAC complex (GO:0160232); integrator complex (GO:0032039)